ACP2 (Homo sapiens): relations recorded in Recon X
These relations were computed from reaction records, so a cited paper may support only one of the underlying steps.

ACP2 catalyses a step that follows the step catalysed by AACS [PMID 3741411, 6884990, 10884298, 12239217, 12543708, 12623130 and 1 more]; AANAT [PMID 3741411, 6884990, 8661026, 10884298, 12239217, 12543708 and 1 more]; ACAT2 [PMID 3741411, 6884990, 10884298, 12239217, 12543708, 15026425]; ACOT12 [PMID 3741411, 6109001, 6884990, 10884298, 12239217, 12543708 and 3 more]; ACOT6 [PMID 3741411, 6884990, 9153233, 10092594, 10578051, 10817395 and 10 more]; ACSL1 [PMID 3741411, 6884990, 10884298, 12239217, 12543708, 15026425 and 1 more]; ACSL3 [PMID 3741411, 6884990, 10884298, 12239217, 12543708, 15026425 and 1 more]; ACSL4 [PMID 3741411, 6884990, 10884298, 12239217, 12543708, 15026425 and 1 more]; AGPAT1 [PMID 3741411, 6884990, 10884298, 12239217, 12543708, 15026425]; AGPAT2 [PMID 3741411, 6884990, 10884298, 12239217, 12543708, 15026425]; AGPAT4 [PMID 3741411, 6884990, 10884298, 12239217, 12543708, 15026425]; AGPAT5 [PMID 3741411, 6884990, 10884298, 12239217, 12543708, 15026425]; ALDH1A3 [PMID 3741411, 6884990, 10884298, 12239217, 12543708, 12810727 and 1 more]; ALDH3A1 [PMID 3741411, 6884990, 10884298, 12239217, 12543708, 12810727 and 1 more]; ALDH3B1 [PMID 3741411, 6884990, 10884298, 12239217, 12543708, 12810727 and 1 more]; ALDH3B2 [PMID 3741411, 6884990, 10884298, 12239217, 12543708, 12810727 and 1 more]; BAAT [PMID 3741411, 6884990, 9153233, 10092594, 10578051, 10817395 and 11 more]; CHAT [PMID 3741411, 6884990, 10861222, 10884298, 12239217, 12543708 and 1 more]; CMAS [PMID 1964451, 2249689, 9689047, 10052592]; COASY [PMID 3741411, 6884990, 10884298, 12239217, 12543708, 15026425]; CPT1A [PMID 44, 1988962, 3741411, 3955080, 6884990, 7551818 and 36 more]; CPT1B [PMID 44, 1988962, 3741411, 3955080, 6884990, 7551818 and 36 more]; CPT1C [PMID 44, 1988962, 3741411, 3955080, 6884990, 7551818 and 36 more]; CPT2 [PMID 44, 1988962, 3741411, 3955080, 6884990, 7551818 and 36 more]; DGAT1 [PMID 3741411, 6884990, 10884298, 11481335, 12239217, 12543708 and 1 more].
ACP2 catalyses a step that follows the step catalysed by DGAT2 [PMID 3741411, 6884990, 10884298, 11481335, 12239217, 12543708 and 1 more]; ELOVL4 [PMID 3741411, 6884990, 10884298, 11138005, 12239217, 12543708 and 2 more]; ENPP1 [PMID 3741411, 6884990, 10884298, 12239217, 12543708, 15026425]; FASN [PMID 2669958, 3741411, 6884990, 10884298, 11756679, 12239217 and 3 more]; GAD1 [PMID 3741411, 6884990, 10884298, 12239217, 12543708, 15026425]; GAD2 [PMID 3741411, 6884990, 10884298, 12239217, 12543708, 15026425]; GNPAT [PMID 3741411, 6884990, 9459311, 10884298, 12239217, 12543708 and 1 more]; GNPNAT1 [PMID 3741411, 6884990, 10884298, 12239217, 12543708, 15026425]; GPAT4 [PMID 3741411, 6884990, 10884298, 12239217, 12543708, 15026425]; GPD2 [PMID 1924964, 2009071, 2884217, 3741411, 6884990, 7341659 and 5 more]; HIBCH [PMID 3741411, 6884990, 8824301, 10884298, 12239217, 12543708 and 1 more]; HMGCR [PMID 3741411, 6833883, 6884990, 10884298, 12239217, 12543708 and 3 more]; HMGCS1 [PMID 1358203, 3741411, 6884990, 10884298, 12239217, 12543708 and 1 more]; HMGCS2 [PMID 1358203, 3741411, 6884990, 10884298, 12239217, 12543708 and 1 more]; IDH1 [PMID 1735445, 1988962, 2355017, 3741411, 6361812, 6884990 and 5 more]; IDH2 [PMID 1735445, 1988962, 2355017, 3741411, 6361812, 6884990 and 5 more]; LEFTY1 [PMID 438652, 3741411, 6173037, 6884990, 10749848, 10884298 and 3 more]; MOGAT1 [PMID 3741411, 6884990, 10884298, 12239217, 12543708, 15026425]; MOGAT2 [PMID 3741411, 6884990, 10884298, 12239217, 12543708, 15026425]; NUDT12 [PMID 3741411, 6884990, 10884298, 12239217, 12543708, 15026425]; PIGW [PMID 3741411, 6884990, 10884298, 12239217, 12543708, 14517336 and 1 more]; PYCR1 [PMID 438652, 3741411, 6173037, 6884990, 10749848, 10884298 and 3 more]; PYCR2 [PMID 438652, 3741411, 6173037, 6884990, 10749848, 10884298 and 3 more]; PYCR3 [PMID 438652, 3741411, 6173037, 6884990, 10749848, 10884298 and 3 more]; QPRT [PMID 422125, 1577759, 1964451, 2249689, 4288894, 4803836 and 2 more].
ACP2 catalyses a step that follows the step catalysed by RRM1 [PMID 1324004, 2206910, 3741411, 6884990, 10884298, 12239217 and 7 more]; RRM2 [PMID 1324004, 2206910, 3741411, 6884990, 10884298, 12239217 and 7 more]; RRM2B [PMID 1324004, 2206910, 3741411, 6884990, 10884298, 12239217 and 7 more]; SAT1 [PMID 3741411, 6884990, 10884298, 12239217, 12543708, 12803540 and 1 more]; SAT2 [PMID 3741411, 6884990, 10884298, 12239217, 12543708, 12803540 and 1 more]; SLC10A2 [PMID 3741411, 6469982, 6884990, 7592981, 8132774, 9109432 and 5 more]; SLC25A16 [PMID 3741411, 6884990, 10884298, 12239217, 12543708, 14598172 and 1 more]; SLC27A2 [PMID 3741411, 6884990, 10884298, 12239217, 12543708, 15026425]; SLC33A1 [PMID 3741411, 6884990, 10884298, 12239217, 12543708, 15026425]; SLC35A1 [PMID 1964451, 2249689, 9010752, 9644260, 10052592, 12759756]; SLC36A1 [PMID 3741411, 6884990, 10884298, 12239217, 12543708, 15026425 and 5 more]; SLC6A6 [PMID 1324004, 2206910, 3741411, 6884990, 8010975, 10884298 and 8 more]; SLC7A9 [PMID 3741411, 6884990, 10884298, 11076394, 11076396, 12239217 and 3 more]; SLCO1A2 [PMID 3741411, 6884990, 9007731, 9334206, 10884298, 12239217 and 3 more]; SLCO1B1 [PMID 3741411, 6884990, 9007731, 9334206, 10884298, 12239217 and 3 more]; SLCO4A1 [PMID 3741411, 6884990, 9007731, 9334206, 10884298, 12239217 and 3 more]; SOAT1 [PMID 3741411, 6884990, 8407899, 10884298, 12239217, 12543708 and 2 more]; SOAT2 [PMID 3741411, 6884990, 10884298, 12239217, 12543708, 15026425]; SPTLC1 [PMID 3741411, 6884990, 10884298, 12239217, 12543708, 15026425]; SPTLC2 [PMID 3741411, 6884990, 10884298, 12239217, 12543708, 15026425].
ACP2 catalyses a step that precedes the step catalysed by AACS [PMID 3741411, 6884990, 10843999, 10884298, 12239217, 12543708 and 2 more]; ABCB11 [PMID 3741411, 6884990, 9738950, 9806540, 9813153, 10884298 and 3 more]; ACAT2 [PMID 3741411, 6884990, 10884298, 12239217, 12543708, 15026425]; ACLY [PMID 2295639, 3741411, 6884990, 10884298, 12239217, 12543708 and 1 more]; ACOT12 [PMID 238571, 2901103, 3741411, 6884990, 10843999, 10884298 and 4 more]; ACOT6 [PMID 3741411, 6884990, 9153233, 10092594, 10578051, 10817395 and 10 more]; ACSBG2 [PMID 3741411, 6884990, 10884298, 12239217, 12543708, 15026425 and 2 more]; ACSL1 [PMID 1531127, 3741411, 6884990, 10884298, 12239217, 12543708 and 2 more]; ACSL3 [PMID 1531127, 3741411, 6884990, 10884298, 12239217, 12543708 and 2 more]; ACSL4 [PMID 3741411, 6884990, 10884298, 12239217, 12543708, 15026425 and 1 more]; ACSL5 [PMID 1531127, 3741411, 6884990, 10884298, 12239217, 12543708 and 1 more]; ACSS2 [PMID 3741411, 6884990, 10843999, 10884298, 12239217, 12543708 and 2 more]; ALDH1A3 [PMID 3741411, 6884990, 10884298, 12239217, 12543708, 12810727 and 1 more]; ALDH3A1 [PMID 3741411, 6884990, 10884298, 12239217, 12543708, 12810727 and 1 more]; ALDH3B1 [PMID 3741411, 6884990, 10884298, 12239217, 12543708, 12810727 and 1 more]; ALDH3B2 [PMID 3741411, 6884990, 10884298, 12239217, 12543708, 12810727 and 1 more]; BAAT [PMID 3741411, 6884990, 9153233, 10092594, 10578051, 10817395 and 11 more]; CHAT [PMID 3741411, 6884990, 10861222, 10884298, 12239217, 12543708 and 1 more]; CPT1A [PMID 44, 3741411, 3955080, 6884990, 7551818, 7977144 and 34 more]; CPT1B [PMID 44, 3741411, 3955080, 6884990, 7551818, 7977144 and 34 more]; CPT1C [PMID 44, 3741411, 3955080, 6884990, 7551818, 7977144 and 34 more]; CPT2 [PMID 44, 3741411, 3955080, 6884990, 7551818, 7977144 and 34 more]; ENPP1 [PMID 3741411, 6884990, 10884298, 12239217, 12543708, 15026425]; FASN [PMID 3741411, 6884990, 10884298, 11756679, 12239217, 12543708 and 2 more]; GLYCTK [PMID 3741411, 4561013, 6884990, 10884298, 12239217, 12543708 and 2 more].
ACP2 catalyses a step that precedes the step catalysed by GPD2 [PMID 1924964, 2009071, 2884217, 3741411, 6884990, 7341659 and 5 more]; IDH1 [PMID 1735445, 1988962, 2355017, 3741411, 6361812, 6884990 and 5 more]; IDH2 [PMID 1735445, 1988962, 2355017, 3741411, 6361812, 6884990 and 5 more]; LEFTY1 [PMID 438652, 3741411, 6173037, 6884990, 10749848, 10884298 and 3 more]; NUDT12 [PMID 3741411, 6884990, 10884298, 12239217, 12543708, 15026425]; PYCR1 [PMID 438652, 3741411, 6173037, 6884990, 10749848, 10884298 and 3 more]; PYCR2 [PMID 438652, 3741411, 6173037, 6884990, 10749848, 10884298 and 3 more]; PYCR3 [PMID 438652, 3741411, 6173037, 6884990, 10749848, 10884298 and 3 more]; QPRT [PMID 422125, 1577759, 1964451, 2249689, 4288894, 4803836 and 2 more]; SLC25A16 [PMID 3741411, 6884990, 10884298, 12239217, 12543708, 14598172 and 1 more]; SLC27A2 [PMID 3741411, 6884990, 10884298, 11591435, 12239217, 12543708 and 5 more]; SLC27A3 [PMID 3741411, 6884990, 10884298, 12239217, 12543708, 15026425 and 4 more]; SLC27A4 [PMID 9, 2009, 3741411, 6884990, 10518211, 10884298 and 9 more]; SLC27A5 [PMID 3741411, 6884990, 10884298, 12239217, 12543708, 15026425 and 4 more]; SLC27A6 [PMID 3741411, 6884990, 10884298, 12239217, 12543708, 15026425 and 4 more]; SLC29A3 [PMID 2925670, 12838422, 15701636]; SLC35A1 [PMID 1964451, 2249689, 9010752, 9644260, 10052592, 12759756]; SLC6A6 [PMID 3741411, 6884990, 8010975, 10884298, 12239217, 12543708 and 2 more]; SLC7A9 [PMID 3741411, 6884990, 10884298, 11076394, 11076396, 12239217 and 3 more]; SLCO1A2 [PMID 3741411, 6884990, 9007731, 9334206, 10884298, 12239217 and 3 more]; SLCO1B1 [PMID 3741411, 6884990, 9007731, 9334206, 10884298, 12239217 and 3 more]; SLCO4A1 [PMID 3741411, 6884990, 9007731, 9334206, 10884298, 12239217 and 3 more].
ACP2 controls consumption of 2'-deoxyadenosine 5'-monophosphate(2-); 2'-deoxycytosine 5'-monophosphate(2-); 2'-deoxyguanosine 5'-monophosphate(2-); 3'-AMP(2-); CMP-N-acetyl-beta-neuraminate(2-) [PMID 1964451, 2249689, 10052592]; CMP-N-glycoloyl-beta-neuraminate(2-) [PMID 1964451, 2249689, 10052592]; adenosine 5'-monophosphate; choloyl-CoA(4-) [PMID 3741411, 6884990, 10884298, 12239217, 12543708, 15026425]; coenzyme A(4-) [PMID 3741411, 6884990, 10884298, 11923312, 11994049, 12239217 and 2 more]; cytidine 5'-monophosphate(2-); dTMP; guanosine 5'-monophosphate(2-); taurine [PMID 3741411, 6884990, 10884298, 12239217, 12543708, 15026425]; taurocholate [PMID 3741411, 6884990, 10884298, 12239217, 12543708, 15026425]; uridine 5'-monophosphate(2-).
ACP2 controls production of 2'-deoxyadenosine; 2'-deoxycytidine; 2'-deoxyguanosine; 3'-dephospho-CoA(2-) [PMID 11923312, 11994049]; CMP-N-acetyl-beta-neuraminate(2-) [PMID 1964451, 2249689, 10052592]; CMP-N-glycoloyl-beta-neuraminate(2-) [PMID 1964451, 2249689, 10052592]; adenosine; choloyl-CoA(4-) [PMID 3741411, 6884990, 10884298, 12239217, 12543708, 15026425]; coenzyme A(4-) [PMID 3741411, 6884990, 10884298, 12239217, 12543708, 15026425]; cytidine; guanosine; taurine [PMID 3741411, 6884990, 10884298, 12239217, 12543708, 15026425]; taurocholate [PMID 3741411, 6884990, 10884298, 12239217, 12543708, 15026425]; thymidine; uridine.